PD-1/PD-L1/PD-L2 pathway hijacking in oncology
Microenvironment Remodeling and Subsequent Clinical Implications in Diffuse Large B-Cell Histologic Variant of Richter Syndrome. Hélène Augé, et al. Front Immunol. 2020;11:594841. PMC7767850, F3

PD-1/PD-L1/PD-L2 pathway hijacking in oncology. Immune checkpoints are exploited by solid tumors to evade or suppress the immune system. The PD-1/PD-L1 co-inhibition axis, within the tumor microenvironment, will allow many PD-L1 tumor cells to escape the immune system through multiple mechanisms. One of these is the decrease of effector functions of cytotoxic TLs, directed against the tumor antigen by inducing their functional depletion (exhaustion), reducing their cytokines (IL-2) production ability, their high proliferation capacity, their cytotoxic activity and consequently the resistance to tumor cell lysis. The second step is the functional alterations in the production of TNFα, IFNγ, β−chemokines, and degranulation. In the most terminal stages of depletion, these cells may enter apoptosis, probably as a consequence of over-stimulation. PD-L1 role is also to maintain and induce tumor-associated regulatory T-cells (induced Tregs), by promoting their switching from naive CD4+ TLs. Infiltration of their microenvironment by activated TLs producing pro-inflammatory cytokines such as IFNγ enhances PD-L1 upregulation in tumor cells. This feedback loop is thought to be a mechanism of adaptive immune resistance by the tumor. APC, Antigen Presenting Cell; CTLA-4, Cytotoxic T lymphocyte-associated Antigen 4; IFNγ, Interferon Gamma; IL-2, Interleukine 2; MHC, Major Histocompatibility Complex; PD-1, Programmed Death 1; PD-L1, Programmed Death Ligand 1; TCR, T-cell Receptor; TIL, Tumor-infiltrating Lymphocyte; TNFα, Tumor Necrosis Factor Alpha; Treg, Regulatory T lymphocyte.

Candidate Homo sapiens genes, from OCR of the figure and alias matching: CD80, CD86, CD28, IFNG, GNAL
